Capsorubin biosynthesis in Citrus sinensis (Sweet orange) (Citrus aurantium var. sinensis)

Class: Carotenoid biosynthesis

Sub-pathway: capsorubin from violaxanthin
Step 1 of 1: Capsanthin/capsorubin synthase, chromoplastic, gene CCS, UniProt Q9SEA0, EC 5.3.99.8
  all-trans-violaxanthin = all-trans-capsorubin [RHEA:21752]
  all-trans-antheraxanthin = all-trans-capsanthin [RHEA:17373]
  Location: Plastid, chromoplast
